# p32-CBF-DNA complex

Organism: Homo sapiens
Source: CORUM
Cell line: HeLa cells
Purification: pull down
Reference: PMID 15243141

p32 interacts specifically with CBF-B subunit and also associates with CBF-DNA complex.

Subunits (4):
- NFYA (nuclear transcription factor Y subunit alpha): Nuclear transcription factor Y subunit alpha
- NFYC (nuclear transcription factor Y subunit gamma): Nuclear transcription factor Y subunit gamma
- NFYB (nuclear transcription factor Y subunit beta): Nuclear transcription factor Y subunit beta
- C1QBP (complement C1q binding protein): Complement component 1 Q subcomponent-binding protein, mitochondrial

Functions: DNA binding; nucleus; negative regulation of DNA-templated transcription
